Enzyme: diacylglycerol---sterol O-acyltransferase
EC 2.3.1.73
Class: Transferases > Acyltransferases > Transferring groups other than aminoacyl groups
Systematic name: 1,2-diacyl-sn-glycerol:sterol O-acyltransferase
Also called: 1,2-diacyl-sn-glycerol:sterol acyl transferase

[Reaction]
a 1,2-diacyl-sn-glycerol + sterol = a 1-acyl-sn-glycerol + sterol ester

[Reactions in KEGG]
1,2-Diacyl-sn-glycerol + Cholesterol <=> 1-Acylglycerol + Cholesterol ester (R02692)
1,2-Diacyl-sn-glycerol + Sterol <=> 1-Acylglycerol + Steryl ester (R02693)

[Substrates]
1,2-diacyl-sn-glycerol; sterol

[Products]
1-acyl-sn-glycerol; sterol ester

[Pathways]
Steroid biosynthesis (map00100)

[Comment]
Cholesterol, sitosterol, campesterol and diacylglycerol can act as acceptors. Transfers a number of long-chain fatty acyl groups.

[History]
EC 2.3.1.73 created 1984

[References]
Bartlett K et al. Biosynthesis of sterol esters in Phycomyces blakesleeanus. Phytochemistry 13:1107-1113 (1974)
Garcia RE and Mudd JB. Metabolism of monoacylglycerol and diacylglycerol by enzyme preparations from spinach leaves. Arch Biochem Biophys 191:487-93 (1978) PMID:742884
Garcia RE and Mudd JB. 1,2-Diacyl-sn-glycerol:sterol acyl transferase from spinach leaves (Spinacia oleracea L.). Methods Enzymol 71:768-772 (1981)
